Relations of Homo sapiens RTEL1-TNFRSF6B in Comparative Toxicogenomics Database, through Pathway Commons

RTEL1-TNFRSF6B is affected by acrylamide [PMID 32763439].